PflR regulon
Shewanella loihica PV-4, RegPrecise 3

Biological process: Formate metabolism
Effector: Formate
Regulator family: LysR
Regulator locus tag: Shew_2387
Regulog: PflR - Shewanellaceae
Regulator type: Transcription factor
Regulation mode: activator (repressor)
Size: 5 genes in 4 operons
Method: comparative genomics reconstruction; positions are relative to the first gene's start codon

Regulated operons:
- focA. Site: TATCAATTTTACTGATT at -210 (score 5.4). Genes: focA (Shew_2388): Formate efflux transporter (TC 2.A.44 family).
- pflB-pflA. Site: CATCAAACTTGCTGATA at -504 (score 4.5). Genes: pflB (Shew_2390): Pyruvate formate-lyase (EC 2.3.1.54); pflA (Shew_2391): Pyruvate formate-lyase activating enzyme (EC 1.97.1.4).
- pflX. Site: TTTCAAGTTTATTGATA at -265 (score 5.4). Genes: pflX (Shew_2389): hypothetical protein.
- pflR. Site: CATCAATTTTATTGATA at -59 (score 5.8). Genes: pflR (Shew_2387): Predicted transcriptional regulator for formate metabolism, LysR family.
